# folate receptor
KEGG ortholog K13649
Symbol: FOLR

## Pathways
* Antifolate resistance (map01523)
* Endocytosis (map04144)
* Folate transport and metabolism (map04981)
* Prostate cancer (map05215)

## Diseases
* Neurodegeneration due to cerebral folate transport deficiency (H01295)

## Functional classification
* KEGG Orthology (KO) > Brite Hierarchies > Protein families: signaling and cellular processes > Transporters
* KEGG Orthology (KO) > Brite Hierarchies > Protein families: signaling and cellular processes > Exosome
* KEGG Orthology (KO) > Brite Hierarchies > Protein families: signaling and cellular processes > Glycosylphosphatidylinositol (GPI)-anchored proteins
* Transporters > Other transporters > Others
* Exosome > Exosomal proteins > Exosomal proteins of breast milk
* Glycosylphosphatidylinositol (GPI)-anchored proteins > Receptors

## Genes in model organisms
* Homo sapiens (human): FOLR1, FOLR2, FOLR3, IZUMO1R
* Mus musculus (house mouse): Folr1, Folr2
* Rattus norvegicus (rat): Folr1, Folr2
* Danio rerio (zebrafish): folr

## Cross-references
* GO: 0005542 0061714
* TC: 9.B.92.1

## References
* Lacey SW et al. Complementary DNA for the folate binding protein correctly predicts anchoring to the membrane by glycosyl-phosphatidylinositol. J Clin Invest 84:715-20 (1989) PMID:2527252
* Tang LS et al. Developmental consequences of abnormal folate transport during murine heart morphogenesis. Birth Defects Res A Clin Mol Teratol 70:449-58 (2004) doi:10.1002/bdra.20043
